# 9alpha-Hydroxyandrosta-1,4-diene-3,17-dione
KEGG compound C14909

[Properties]
* Formula: C19H24O3
* Exact mass: 300.1725
* Mol weight: 300.39

[Reactions]
* Androsta-1,4-diene-3,17-dione + 2 Reduced ferredoxin + 2 H+ + Oxygen <=> 9alpha-Hydroxyandrosta-1,4-diene-3,17-dione + 2 Oxidized ferredoxin + H2O (R09860, EC 1.14.15.30)
* 9alpha-Hydroxyandrosta-1,4-diene-3,17-dione <=> 3-Hydroxy-9,10-secoandrosta-1,3,5(10)-triene-9,17-dione (R09885)

[Pathways]
* Steroid degradation (map00984)
* Metabolic pathways (map01100)
* Microbial metabolism in diverse environments (map01120)

[Cross-references]
* PubChem: 17395907
* ChEBI: 63641
* J-GLOBAL: J2.790.424F
